4-biphenylamine
Ovis aries, Comparative Toxicogenomics Database, MeSH C006757

Interactions in context:
- PTGS1 protein results in increased metabolism of 4-biphenylamine (PMID 11159734)
- PTGS2 protein results in increased metabolism of 4-biphenylamine (PMID 11159734)
